Pathway figure: Sorcin lies on a pathway linking Beta-cell lipotoxicity to ER calcium and ER stress, representing a mechanism for dysregulation of Beta-cell function under conditions of metabolic stress
Paper: Sorcin Links Pancreatic β-Cell Lipotoxicity to ER Ca2+ Stores. Alice Marmugi, et al. Diabetes. 2016 Apr;65(4):1009-1021. PMC4806657, F8
Text mining of the figure suggests these Homo sapiens genes: NFAT5, NFATC4, NFATC3, G6PC2, NFATC1, NFATC2

Caption: Sorcin lies on a pathway linking β-cell lipotoxicity to ER calcium and ER stress, representing a mechanism for dysregulation of β-cell function under conditions of metabolic stress. A: In pancreatic β-cells, sorcin is downregulated under conditions of lipotoxic stress such as exposure to HFD and palmitate or proinflammatory cytokines, as shown by others (). The inverse relationship between sorcin and G6PC2 expression levels observed in islets suggests that an important mechanism of action of sorcin is to regulate G6PC2 expression to influence both ER stress and GSIS. B: Sorcin overexpression is sufficient to protect against β-cell dysfunction during HFD. In stressed β-cells, sorcin overexpression increases ER and cytosolic [Ca2+], decreasing G6PC2, through the NFAT signaling pathway, which would stimulate GSIS. By maintaining a high concentration of Ca2+ in the ER lumen, sorcin prevents ER stress and maintains long-term capacities for GSIS during HFD. FFA, free fatty acid.
